SBML model, repository sybila/biodivine-boolean-models: Septation Initiation Network

Publication: PMID 26244885

The Septation Initiation Network (SIN) controls cytokinesis in fission yeast. This model uses CDK activity levels as control nodes to simutate SIN related events throughout different stages of the cell cycle. This model was optimized using single knock-out experiments and has made in silico predictions that have been validated in vivo, offering new insights into regulation of the SIN.

Compartments: extracellular; cytosol

Species
- cdk-L [extracellular]: symbol S_2; fixed. This node represents low CDK levels during interphase. Gene ID: 2539869/2540880 Cyclin-dependent kinase 1/G2/mitotic-specific cyclin cdc13 Gene: cdc2/cdc13 UniProt ID: P04551/P10815
- cdk-H [extracellular]: symbol S_4; fixed. This node represents high CDK levels during early mitosis. Cyclin-dependent kinase 1/G2/mitotic-specific cyclin cdc13 Gene: cdc2/cdc13 UniProt ID: P04551/P10815 Gene ID: 2539869/2540880
- ras1 [extracellular]: symbol S_5; fixed. Ras-like protein 1 Gene: ras1 UniProt ID: P08647 Gene ID: 2542285
- CK1 [extracellular]: symbol S_9; fixed. Septation initiation protein sid4/Casein kinase I family (serine/threonine-selective enzymes) Gene: sid4 UniProt ID: O60187 Gene ID: 2540650
- cdk-0 [extracellular]: symbol S_16; fixed. This node represents very low CDK activity during late mitosis. Gene: cdc2/cdc13 Cyclin-dependent kinase 1/G2/mitotic-specific cyclin cdc13 UniProt ID: P04551/P10815 Gene ID: 2539869/2540880
- ppc89 [extracellular]: symbol S_19; fixed. Spindle pole body protein ppc89 Gene: ppc89 UniProt ID: Q10218 Gene ID: 2543554
- sid2-mob1 [extracellular]: symbol S_22; fixed. Protein Complex: Serine/threonine-protein kinase sid2/Maintenance of ploidy protein mob1 Gene: sid2/mob1 UniProt ID: Q09898/O94360 Gene ID: 2541599/2540845
- etd1 [extracellular]: symbol S_27; fixed. Septation protein etd1 Gene: etd1 UniProt ID: Q9UTR4 Gene ID: 2543001
- gef1 [cytosol]: symbol S_1; initial 0; levels 0-1. Rho guanine nucleotide exchange factor gef1 Gene: gef1 UniProt ID: Q09763 Gene ID: 2542635
- cdc42 [cytosol]: symbol S_3; initial 0; levels 0-1. Cell division control protein 42 homolog Gene: cdc42 UniProt ID: Q01112 Gene ID: 2543027
- Rga4 [cytosol]: symbol S_6; initial 0; levels 0-1. Probable Rho-type GTPase-activating protein 4 Gene: rga4 UniProt ID: O74360 Gene ID: 2540593
- byr4-cdc16 [cytosol]: symbol S_7; initial 0; levels 0-1. Protein Complex: byr4/Cell division control protein 16 Gene: byr4/cdc16 UniProt IDs: Q10951/P36 618 Gene ID: 2541936/2542162
- flp1 [cytosol]: symbol S_8; initial 0; levels 0-1. Tyrosine-protein phosphatase CDC14 homolog Gene:clp1 UniProt ID: Q9P7H1 Gene ID: 2542358
- nak1 [cytosol]: symbol S_10; initial 0; levels 0-1. Serine/threonine-protein kinase nak1 Gene: nak1 UniProt ID: O75011 2 Gene ID: 2539963
- dma1 [cytosol]: symbol S_11; initial 0; levels 0-1. Probable E3 ubiquitin-protein ligase dma1 Gene: dma1 UniProt ID: Q10322 Gene ID: 2542409
- spg1 [cytosol]: symbol S_12; initial 0; levels 0-1. Septum-promoting GTP-binding protein 1 Gene: spg1 UniProt ID: P87027 Gene ID: 2542761
- plo1 [cytosol]: symbol S_13; initial 0; levels 0-1. Serine/threonine-protein kinase plo1 Gene: plo1 UniProt ID: P50528 Gene ID: 2541957
- cdc16 [cytosol]: symbol S_14; initial 0; levels 0-1. Cell division control protein 16 Gene: cdc16 UniProt: P36618 Gene ID: 2542162
- pom1 [cytosol]: symbol S_15; initial 0; levels 0-1. Dual specificity protein kinase pom1 Gene: pom1 UniProt ID: Q09690 Gene ID: 2541889
- SIP [cytosol]: symbol S_17; initial 0; levels 0-1. SIN-inhibitory phosphatase complex
- scd1 [cytosol]: symbol S_18; initial 0; levels 0-1. Rho guanine nucleotide exchange factor scd1 Gene: scd1 UniProt ID: P40995 Gene ID: 2542337
- sid4 [cytosol]: symbol S_20; initial 0; levels 0-1. Gene: sid4 UniProt ID: O60187 Septation initiation protein sid4 Gene ID: 2540650
- byr4 [cytosol]: symbol S_21; initial 0; levels 0-1. byr4 Gene: byr4 UniProt ID: Q10951 Gene ID: 2541936
- cdc7 [cytosol]: symbol S_23; initial 0; levels 0-1. Cell division control protein 7 Gene: cdc7 UniProt ID: P41892 Gene ID: 2540660
- orb6 [cytosol]: symbol S_24; initial 0; levels 0-1. Serine/threonine-protein kinase orb6 Gene: orb6 UniProt ID: O13310 Gene ID: 2543441
- pmo25 [cytosol]: symbol S_25; initial 0; levels 0-1. Mo25-like protein Gene: pmo25 UniProt ID: Q9P7Q8 Gene ID: 2542388
- cdc14-sid1 [cytosol]: symbol S_26; initial 0; levels 0-1. Protein Complex: Cell division control protein 14/Serine/threonine-protein kinase sid1 Gene: cdc14/sid1 UniProt ID: P36589/O14305 Gene ID: 2540624/2542746
- sid2 [cytosol]: symbol S_28; initial 0; levels 0-1. Serine/threonine-protein kinase sid2 Gene: sid2 UniProt ID: Q09898 Gene ID: 2541599
- cdc11 [cytosol]: symbol S_29; initial 0; levels 0-1. Septation initiation network scaffold protein cdc11 Gene: cdc11 UniProt ID: O74473 Gene ID: 2539149
- fin1 [cytosol]: symbol S_30; initial 0; levels 0-1. G2-specific protein kinase fin1 Gene: fin1 UniProt ID: O13839 Gene ID: 2542237
- pak1 [cytosol]: symbol S_31; initial 0; levels 0-1. Serine/threonine-protein kinase shk1/pak1 Gene: shk1 UniProt ID: P50527 Gene ID: 2539997

Logical rules
- gef1 [cytosol]: level 1 if S_24 = 1; otherwise 0
   inputs: orb6 [cytosol] (activates)
   orb6 activates gef1.
- cdc42 [cytosol]: level 1 if S_18 = 1 and not (S_6 = 1) or S_1 = 1 and not (S_6 = 1); otherwise 0
   inputs: scd1 [cytosol] (activates), gef1 [cytosol] (activates), Rga4 [cytosol] (inhibits)
   scd1 activates cdc42. gef1 activtes cdc42. Rga4 inhibits cdc42.
- Rga4 [cytosol]: level 1 if not (S_15 = 1); otherwise 0
   inputs: pom1 [cytosol] (inhibits)
   pom1 inhibits Rga4.
- byr4-cdc16 [cytosol]: level 1 if S_21 = 1 and S_14 = 1; otherwise 0
   inputs: byr4 [cytosol] (activates), cdc16 [cytosol] (activates)
   byr4 and cd16 activates byr4-cdc16.
- flp1 [cytosol]: level 1 if S_22 = 1 and not (S_4 = 1) or S_16 = 1 and not (S_4 = 1); otherwise 0
   inputs: cdk-0 [extracellular] (activates), sid2-mob1 [extracellular] (activates), cdk-H [extracellular] (inhibits)
   cdk-0 activates flp1. cdk-H inhibits flp1. sid2-mob1 activates flp1.
- nak1 [cytosol]: level 1 if S_25 = 1 or S_22 = 1 and S_4 = 1; otherwise 0
   inputs: sid2-mob1 [extracellular] (activates), pmo25 [cytosol] (activates), cdk-H [extracellular] (activates)
   pmo25 activates nak1. sid2-mob1 with cdk-H activates nak1.
- dma1 [cytosol]: level 1 if S_20 = 1 and S_9 = 1; otherwise 0
   inputs: sid4 [cytosol] (activates), CK1 [extracellular] (activates)
   sid4 with CK1 activates dma1.
- spg1 [cytosol]: level 1 if S_29 = 1 and not (S_7 = 1) or S_27 = 1 and not (S_7 = 1); otherwise 0
   inputs: etd1 [extracellular] (activates), byr4-cdc16 [cytosol] (inhibits), cdc11 [cytosol] (activates)
   byr4-cdc16 inhibits spg1. etd1 activates spg1. cdc11 activates spg1.
- plo1 [cytosol]: level 1 if S_20 = 1 and not (S_20 = 1 and S_11 = 1) or S_4 = 1 and not (S_20 = 1 and S_11 = 1 or S_2 = 1); otherwise 0
   inputs: sid4 [cytosol] (dual effect), cdk-H [extracellular] (activates), dma1 [cytosol] (inhibits), cdk-L [extracellular] (inhibits)
   sid4 activates plo1. dma1 with sid4 inhibits plo1. cdk-H activates plo1. cdk-L inhibits plo1.
- cdc16 [cytosol]: level 1 if not (S_30 = 1); otherwise 0
   inputs: fin1 [cytosol] (inhibits)
   fin1 inhibits cdc16.
- pom1 [cytosol]: level 1 if S_31 = 1; otherwise 0
   inputs: pak1 [cytosol] (activates)
   pak1activates pom1.
- SIP [cytosol]: level 1 if S_4 = 1 and not (S_16 = 1 and S_19 = 1); otherwise 0
   inputs: cdk-0 [extracellular] (inhibits), cdk-H [extracellular] (activates), ppc89 [extracellular] (inhibits)
   cdk-H&ppc89 activates SIP. cdk-0 inhibits SIP.
- scd1 [cytosol]: level 1 if S_5 = 1; otherwise 0
   inputs: ras1 [extracellular] (activates)
   ras1 activates scd1.
- sid4 [cytosol]: level 1 if S_19 = 1; otherwise 0
   inputs: ppc89 [extracellular] (activates)
   ppc89 activates sid4.
- byr4 [cytosol]: level 1 if S_2 = 1 and not (S_3 = 1 or S_4 = 1 and S_13 = 1); otherwise 0
   inputs: cdc42 [cytosol] (inhibits), cdk-H [extracellular] (inhibits), cdk-L [extracellular] (activates), plo1 [cytosol] (inhibits)
   cdc42 inhibits byr4. cdk-H with plo1 inhibits byr4. cdk-L activates byr4.
- cdc7 [cytosol]: level 1 if S_12 = 1 and S_29 = 1; otherwise 0
   inputs: cdc11 [cytosol] (activates), spg1 [cytosol] (activates)
   spg1 with cdc7 activates cdc7.
- orb6 [cytosol]: level 1 if S_31 = 1 or S_10 = 1; otherwise 0
   inputs: nak1 [cytosol] (activates), pak1 [cytosol] (activates)
   pak1 activates orb6. nak1 activates orb6.
- pmo25 [cytosol]: level 1 if S_23 = 1 or S_26 = 1; otherwise 0
   inputs: cdc14-sid1 [cytosol] (activates), cdc7 [cytosol] (activates)
   cdc7 activates pmo25. cdc14-sid1 activates pmo25.
- cdc14-sid1 [cytosol]: level 1 if S_23 = 1; otherwise 0
   inputs: cdc7 [cytosol] (activates), cdk-H [extracellular] (inhibits)
   cdc7 activates cdc14-sid1. cdck-H inhibits cdc14-sid1.
- sid2 [cytosol]: level 1 if S_29 = 1 and S_23 = 1 and S_17 = 1 or S_23 = 1; otherwise 0
   inputs: cdc7 [cytosol] (activates), cdc11 [cytosol] (activates), SIP [cytosol] (activates)
   cdc11 with cdc7 and SIP activates sid2. cdc7 activates sid2.
- cdc11 [cytosol]: level 1 if S_23 = 1 or S_8 = 1 and S_20 = 1 or S_20 = 1 or S_14 = 1; otherwise 0
   inputs: flp1 [cytosol] (activates), sid4 [cytosol] (activates), cdc7 [cytosol] (activates), cdc16 [cytosol] (activates)
   cdc7 activates cdc11. cdc16 activates cdc11. flp1 with sid4 activates cdc11. sid4 activates cdc11.
- fin1 [cytosol]: level 1 if S_4 = 1; otherwise 0
   inputs: cdk-H [extracellular] (activates)
   cdk-H activates fin1.
- pak1 [cytosol]: level 1 if S_3 = 1; otherwise 0
   inputs: cdc42 [cytosol] (activates)
   cdc42 activates pak1.